Organism: Listeria monocytogenes serovar 1/2a (strain ATCC BAA-679 / EGD-e)

Sub-pathway: UMP from uracil
Step 1 of 1: Uracil phosphoribosyltransferase, gene upp (lmo2538), UniProt Q8Y4B3, EC 2.4.2.9
  UMP + diphosphate = 5-phospho-alpha-D-ribose 1-diphosphate + uracil [RHEA:13017]
  Cofactors: Mg(2+)
  Regulation: Allosterically activated by GTP.
  Evidence for the pathway: by sequence model

Sub-pathway: UMP from uridine
Step 1 of 1: Uridine kinase, gene udk (lmo1497), UniProt Q8Y727, EC 2.7.1.48
  uridine + ATP = UMP + ADP + H(+) [RHEA:16825]
  cytidine + ATP = CMP + ADP + H(+) [RHEA:24674]
  Location: Cytoplasm
  Evidence for the pathway: by sequence model

Pathway: UMP biosynthesis via salvage pathway (pyrimidine metabolism) in Listeria monocytogenes serovar 1/2a (strain ATCC BAA-679 / EGD-e).
